An enzyme

Reaction
  (13E)-labda-7,13-dienyl diphosphate = labda-7,13(16),14-triene + diphosphate

Reactions in KEGG
  (13E)-Labda-7,13-dien-15-yl diphosphate <=> Labda-7,13(16),14-triene + Diphosphate (R11859)

Substrates
  (13E)-labda-7,13-dienyl diphosphate

Products
  labda-7,13(16),14-triene; diphosphate

Name of this enzyme: labda-7,13(16),14-triene synthase
EC 4.2.3.192
Class: Lyases > Carbon-oxygen lyases > Acting on phosphates
Systematic name: (13E)-labda-7,13-dienyl-diphosphate diphosphate-lyase (labda-7,13(16),14-triene-forming)
Also called: SCLAV_p0491

Comment
  Isolated from the bacterium Streptomyces clavuligerus.

Orthologs
  labda-7,13(16),14-triene synthase (K22929)

History
  EC 4.2.3.192 created 2017

References
  Yamada Y et al. Chemical diversity of labdane-type bicyclic diterpene biosynthesis in Actinomycetales microorganisms. J Antibiot (Tokyo) 69:515-23 (2016) PMID:26814669
